Reaction catalysed:
- a 2,3-saturated acyl-CoA + NAD(+) = a (2E)-enoyl-CoA + NADH + H(+)
Rhea reactions: a 2,3-saturated acyl-CoA + NAD(+) = a (2E)-enoyl-CoA + NADH + H(+) (RHEA:18177)
Pathways recorded on its proteins:
- Lipid metabolism; fatty acid biosynthesis (12)
- Lipid metabolism; fatty acid metabolism (1)

Swiss-Prot proteins (13 in 13 organisms):
- Brachyspira hyodysenteriae (strain ATCC 49526 / WA1): fabV (C0QVH0)
- Burkholderia mallei (strain ATCC 23344): fabV (Q62L02)
- Clostridium acetobutylicum (strain ATCC 824 / DSM 792 / JCM 1419 / IAM 19013 / LMG 5710 / NBRC 13948 / NRRL B-527 / VKM B-1787 / 2291 / W): fabV (Q97LU2)
- Clostridium beijerinckii (strain ATCC 51743 / NCIMB 8052) (Clostridium acetobutylicum): fabV (A6LV73)
- Clostridium perfringens (strain 13 / Type A): fabV (Q8XIP1)
- Clostridium perfringens (strain ATCC 13124 / DSM 756 / JCM 1290 / NCIMB 6125 / NCTC 8237 / Type A): fabV (Q0TNN6)
- Clostridium perfringens (strain SM101 / Type A): fabV (Q0SRA3)
- Euglena gracilis: TER (Q5EU90)
- Pseudomonas aeruginosa (strain ATCC 15692 / DSM 22644 / CIP 104116 / JCM 14847 / LMG 12228 / 1C / PRS 101 / PAO1): fabV (Q9HZP8)
- Ruminiclostridium cellulolyticum (strain ATCC 35319 / DSM 5812 / JCM 6584 / H10) (Clostridium cellulolyticum): fabV (B8I4V6)
- Treponema denticola (strain ATCC 35405 / DSM 14222 / CIP 103919 / JCM 8153 / KCTC 15104): fabV (Q73Q47)
- Vibrio cholerae serotype O1 (strain ATCC 39315 / El Tor Inaba N16961): fabV (Q9KRA3)
- Xanthomonas oryzae pv. oryzae (strain MAFF 311018): fabV (Q2P9J6)

This is EC 1.3.1.44, trans-2-enoyl-CoA reductase (NAD(+)).
Class: Oxidoreductases (EC 1.-.-.-) > Acting on the CH-CH group of donors (EC 1.3.-.-) > With NAD(+) or NADP(+) as acceptor (EC 1.3.1.-)
Comments:
- The enzyme from Euglena gracilis acts on crotonoyl-CoA and, more slowly, on trans-hex-2-enoyl-CoA and trans-oct-2-enoyl-CoA.
